MNXR187287: reaction in the MetaNetX namespace

Reaction: ethanol (MNXM1108092) + 2 an oxidized c-type cytochrome (MNXM230) = 2 H(+) (MNXM1) + 2 Cytochromes-C-Reduced (MNXM537) + acetaldehyde (MNXM75)
Mass and charge balanced.
Compounds:
- ethanol (MNXM1108092; chebi:16236), C2H6O, charge 0, SMILES CCO
- an oxidized c-type cytochrome (MNXM230; metacycM:Cytochromes-C-Oxidized), C34H32FeN4O4S2*2, charge -1, SMILES [*]SC(C)C1=C(C)C2=CC3=C(C(C)S[*])C(C)=C4C=C5C(C)=C(CCC(=O)[O-])C6=[N+]5[Fe-]5(N7C(=CC1=[N+]25)C(C)=C(CCC(=O)[O-])C7=C6)N43
- H(+) (MNXM1; mnx:PROTON), H, charge 1, SMILES [H+]
- Cytochromes-C-Reduced (MNXM537; seedM:cpd26785), C34H32FeN4O4S2*2, charge -2, SMILES [*]SC(C)C1=C(C)C2=CC3=C(C(C)S[*])C(C)=C4C=C5C(C)=C(CCC(=O)[O-])C6=[N+]5[Fe-2]5(N2C1=CC1=C(C)C(CCC(=O)[O-])=C([CH+]6)N15)N43
- acetaldehyde (MNXM75; chebi:15343), C2H4O, charge 0, SMILES CC=O

The same reaction in each source database:
- ModelSEED rxn47144: Ethanol + 2 Cytochromes-C-Oxidized = 2 H+ + Acetaldehyde + 2 Cytochromes-C-Reduced
